benzo(a)pyrene 7,8-dihydrodiol
Rattus norvegicus, Comparative Toxicogenomics Database, MeSH C017228

Benzo(a)pyrene 7,8-dihydrodiol results in increased expression of mRNA:
- Gsta1, Nqo1 (PMID 11008122)

Interactions in context:
- [[CYP1A1 protein co-treated with POR protein co-treated with EPHX1 protein] results in increased oxidation of Benzo(a)pyrene] which results in increased abundance of benzo(a)pyrene 7,8-dihydrodiol (PMID 24530354)
- CYP1B1 affects the metabolism of benzo(a)pyrene 7,8-dihydrodiol (PMID 24025706)
- TNF protein inhibits the reaction [Benzo(a)pyrene results in increased abundance of benzo(a)pyrene 7,8-dihydrodiol] (PMID 24025706)
